# KPNA2-NUP50 complex

Organism: Homo sapiens
Source: CORUM
Cell line: HeLa cells
Purification: coimmunoprecipitation; fluorescence microscopy
Reference: PMID 20016008

In humans, there are two NUP50 (Npap60) isoforms: the long (Npap60L) and short (Npap60S) forms. Npap60S stabilizes the binding of importin alpha to classical NLS-cargo, whereas Npap60L promotes the release of NLS-cargo from importin alpha. Endogenous Npap60 localizes mainly to the nucleus.

Subunits (2):
- KPNA2 (karyopherin subunit alpha 2): Importin subunit alpha-1
- NUP50 (nucleoporin 50): Nuclear pore complex protein Nup50

Synonyms: Importin alpha-Npap60S complex
Functions: nucleus; protein import into nucleus
